A lipid-related gene of Homo sapiens (LIPID MAPS Proteome Database).

GO function: phosphoric diester hydrolase activity (IEA)
GO process: lipid metabolic process (IEA)
Domains: PLC-like phosphodiesterase, TIM beta/alpha-barrel domain; Phospholipase C, phosphatidylinositol-specific , X domain

Name of this entry: PLCXD3, phosphatidylinositol-specific phospholipase C, X domain containing 3 (Homo sapiens).